Organism: Homo sapiens
Source: HGNC, mainclass

Members (6):
GPS2, HDAC3, NCOR1, NCOR2, TBL1X, TBL1XR1

Category: NCoR/SMRT transcriptional repression complex subunits